FARS2 (Homo sapiens): relations recorded in HumanCyc
Pathway Commons derived these pairs by rule from the database's reactions. Any PMIDs belong to those reactions, and may not test the pair.

FARS2 catalyses a step that follows the step catalysed by KYAT1 [PMID 7883047]; SLC3A2; SLC7A5.
FARS2 catalyses a step that precedes the step catalysed by AK1; AK2; AK3 [PMID 218813, 10329163]; AK4; AK5 [PMID 10215863]; AK7; AK8; AMPD1; AMPD2 [PMID 7646062, 15646034]; AMPD3; NT5C1A [PMID 8967393, 11133996]; NT5C1B; NT5C2; NT5C3A; NT5E.